Pathway: L-arginine biosynthesis
Organism: Helicobacter pylori (strain J99 / ATCC 700824) (Campylobacter pylori J99)

Class: Amino-acid biosynthesis

Sub-pathway: carbamoyl phosphate from bicarbonate
Step 1 of 1: Carbamoyl phosphate synthase small chain, gene carA (jhp_1158), UniProt Q9ZJY9, EC 6.3.5.5
  hydrogencarbonate + L-glutamine + 2 ATP + H2O = carbamoyl phosphate + L-glutamate + 2 ADP + phosphate + 2 H(+) [RHEA:18633]
  L-glutamine + H2O = L-glutamate + NH4(+) [RHEA:15889]
  Function: Small subunit of the glutamine-dependent carbamoyl phosphate synthetase (CPSase). CPSase catalyzes the formation of carbamoyl phosphate from the ammonia moiety of glutamine, carbonate, and phosphate donated by ATP, constituting the first step of 2 biosynthetic pathways, one leading to arginine and/or urea and the other to pyrimidine nucleotides. The small subunit (glutamine amidotransferase) binds and cleaves glutamine to supply the large subunit with the substrate ammonia.
  Evidence for the pathway: by sequence model
Step 1 of 1: Carbamoyl phosphate synthase large chain, gene carB (jhp_0853), UniProt Q9ZKT2, EC 6.3.4.16, 6.3.5.5
  hydrogencarbonate + L-glutamine + 2 ATP + H2O = carbamoyl phosphate + L-glutamate + 2 ADP + phosphate + 2 H(+) [RHEA:18633]
  hydrogencarbonate + NH4(+) + 2 ATP = carbamoyl phosphate + 2 ADP + phosphate + 2 H(+) [RHEA:18029]
  Cofactors: Mg(2+), Mn(2+)
  Function: Large subunit of the glutamine-dependent carbamoyl phosphate synthetase (CPSase). CPSase catalyzes the formation of carbamoyl phosphate from the ammonia moiety of glutamine, carbonate, and phosphate donated by ATP, constituting the first step of 2 biosynthetic pathways, one leading to arginine and/or urea and the other to pyrimidine nucleotides. The large subunit (synthetase) binds the substrates ammonia (free or transferred from glutamine from the small subunit), hydrogencarbonate and ATP and carries out an ATP-coupled ligase reaction, activating hydrogencarbonate by forming carboxy phosphate which reacts with ammonia to form carbamoyl phosphate.
  Evidence for the pathway: by sequence model
